neobavaisoflavone
Homo sapiens, Comparative Toxicogenomics Database, MeSH C549830

Neobavaisoflavone results in decreased activity of protein:
- CES1 (PMID 26560012)
